Regulator: TRIM24 (tripartite motif containing 24)
Species: Homo sapiens
Database: CollecTRI2
Regulator class: transcription cofactor
Content: signed links from curated resources and from text mining of abstracts (ExTRI2); counts in brackets are statements of an increase or a decrease

Activated targets (31):
- AKT1 (AKT serine/threonine kinase 1): ExTRI2 (2 up, 0 down); PMID 25846736, 25724180
- ALDH1A1 (aldehyde dehydrogenase 1 family member A1): ExTRI2; PMID 35273688
- AR (androgen receptor): ExTRI2 (3 up, 0 down); PMID 19909775
- BCL2 (BCL2 apoptosis regulator): ExTRI2 (2 up, 0 down); PMID 24409330, 26805734
- CCNA2 (cyclin A2): ExTRI2; PMID 22666376
- CCND1 (cyclin D1): ExTRI2 (5 up, 0 down); PMID 29862279, 25724180, 25846736, 22666376, 24409330
- CDH2 (cadherin 2): ExTRI2; PMID 33336072
- CDK4 (cyclin dependent kinase 4): ExTRI2; PMID 24409330
- CSF1 (colony stimulating factor 1): ExTRI2; PMID 35273688
- CTNNB1 (catenin beta 1): ExTRI2 (2 up, 0 down); PMID 24409330, 33336072
- CXCL8 (C-X-C motif chemokine ligand 8): ExTRI2; PMID 38174692
- CYP2B6 (cytochrome P450 family 2 subfamily B member 6): ExTRI2; PMID 29101097
- CYP3A4 (cytochrome P450 family 3 subfamily A member 4): ExTRI2; PMID 29101097
- ESR1 (estrogen receptor 1): ExTRI2; PMID 25065590
- FN1 (fibronectin 1): ExTRI2; PMID 33336072
- IL1R1 (interleukin 1 receptor type 1): ExTRI2 (2 up, 0 down); PMID 26787865
- MKI67 (marker of proliferation Ki-67): ExTRI2; PMID 35653796
- MMP2 (matrix metallopeptidase 2): ExTRI2; PMID 33336072
- MMP9 (matrix metallopeptidase 9): ExTRI2; PMID 33336072
- NFKBIA (NFKB inhibitor alpha): ExTRI2; PMID 25846736
- NR1I3 (nuclear receptor subfamily 1 group I member 3): ExTRI2; PMID 29101097
- PIK3CA (phosphatidylinositol-4,5-bisphosphate 3-kinase catalytic subunit alpha): ExTRI2 (3 up, 0 down); PMID 24469053, 29021135
- RB1 (RB transcriptional corepressor 1): ExTRI2; PMID 29862279
- RBM3 (RNA binding motif protein 3): ExTRI2; PMID 33330099
- SNAI1 (snail family transcriptional repressor 1): ExTRI2 (2 up, 0 down); PMID 24409330, 33336072
- SNAI2 (snail family transcriptional repressor 2): ExTRI2; PMID 24409330
- SOX2 (SRY-box transcription factor 2): ExTRI2 (3 up, 0 down); PMID 32492707, 35332266
- STAT3 (signal transducer and activator of transcription 3): ExTRI2; PMID 29129908
- VEGFA (vascular endothelial growth factor A): ExTRI2 (2 up, 0 down); PMID 35273688
- VIM (vimentin): ExTRI2 (2 up, 0 down); PMID 24409330, 33336072
- YAP1 (Yes1 associated transcriptional regulator): ExTRI2 (2 up, 0 down); PMID 32677374, 33330099

Repressed targets (25):
- TRPV6 (transient receptor potential cation channel subfamily V member 6): ExTRI2; PMID 18287084
- CA2 (carbonic anhydrase 2): ExTRI2; PMID 18287084
- PTHLH (parathyroid hormone like hormone): ExTRI2; PMID 18287084
- TP53 (tumor protein p53): ExTRI2 (0 up, 3 down); PMID 25065590, 24820418, 19844164, 19556538, 24409330
- IL4 (interleukin 4): ExTRI2; PMID 37827979
- BAX (BCL2 associated X, apoptosis regulator): ExTRI2; PMID 24409330
- ARHGAP24 (Rho GTPase activating protein 24): ExTRI2; PMID 34785774
- DCTN6 (dynactin subunit 6): ExTRI2; PMID 22666376
- RIPK3 (receptor interacting serine/threonine kinase 3): ExTRI2 (1 up, 2 down); PMID 32895234
- CASR (calcium sensing receptor): ExTRI2 (0 up, 2 down); PMID 18287084
- RIGI (RNA sensor RIG-I): ExTRI2; PMID 28061796
- CASP8 (caspase 8): ExTRI2; PMID 24409330
- SPP1 (secreted phosphoprotein 1): ExTRI2; PMID 18287084
- S100G (S100 calcium binding protein G): ExTRI2; PMID 18287084
- CDH1 (cadherin 1): ExTRI2; PMID 24409330
- STAT6 (signal transducer and activator of transcription 6): ExTRI2; PMID 37827979
- NCOA5 (nuclear receptor coactivator 5): ExTRI2; PMID 6460913
- PPARG (peroxisome proliferator activated receptor gamma): ExTRI2 (0 up, 2 down); PMID 35803934
- TRPV5 (transient receptor potential cation channel subfamily V member 5): ExTRI2; PMID 18287084
- FOXM1 (forkhead box M1): ExTRI2 (0 up, 3 down); PMID 31858531
- IL10 (interleukin 10): ExTRI2 (0 up, 4 down); PMID 37326695
- CYP24A1 (cytochrome P450 family 24 subfamily A member 1): ExTRI2; PMID 18287084
- STAT1 (signal transducer and activator of transcription 1): ExTRI2, NTNU Curated (0 up, 3 down); PMID 21768647, 35595823
- CALB1 (calbindin 1): ExTRI2; PMID 18287084
- IFNB1 (interferon beta 1): ExTRI2 (0 up, 3 down); PMID 37326695

Targets with no sign in the literature, given a positive sign by the database's default rules (7):
- DDX27 (DEAD-box helicase 27): ExTRI2; PMID 36551703
- MGMT (O-6-methylguanine-DNA methyltransferase): ExTRI2; PMID 24469053
- NR3C1 (nuclear receptor subfamily 3 group C member 1): ExTRI2; PMID 22577170
- SCN5A (sodium voltage-gated channel alpha subunit 5): ExTRI2; PMID 30131471
- SLC2A3 (solute carrier family 2 member 3): ExTRI2; PMID 29862279
- SLTM (SAFB like transcription modulator): ExTRI2; PMID 34508101
- SRGN (serglycin): ExTRI2; PMID 35293097
